TLL1: pathway-derived functional interactions
Reactome functional interaction network. Organism: Homo sapiens.

- TLL1 acts on [catalysis] COL11A1, COL11A2, COL1A1, COL1A2, COL24A1, COL27A1, COL2A1, COL3A1, COL5A1, COL5A2, COL5A3, COL7A1, HSPG2, LOX, LOXL1.
- TLL1 is acted on by [activation] PCOLCE, PCOLCE2.